NXF1 (Homo sapiens): relations recorded in Comparative Toxicogenomics Database
Pathway Commons computed the links between genes from records about chemicals. Many just mean that two genes share a chemical or a treatment in the cited papers.

NXF1 has its expression controlled by INS [PMID 28628672].
NXF1 is affected by (-)-epigallocatechin 3-gallate [PMID 22079256]; 2,4,6-tribromophenol [PMID 31675489]; 3-isobutyl-1-methyl-7H-xanthine [PMID 28628672]; 4,4'-sulfonyldiphenol [PMID 28628672]; CGP 52608 [PMID 28238834]; Copper [PMID 24690739]; Cuprizon [PMID 34122009]; FR900359 [PMID 37730182]; Licochalcone B [PMID 33647349]; Silver [PMID 26014281]; Zinc deficiency [PMID 18593933]; acrolein [PMID 32699268]; acrylamide [PMID 32763439]; aflatoxin B1 [PMID 22100608]; all-trans-retinoic acid [PMID 33167477]; alpha-pinene [PMID 32699268]; aristolochic acid A [PMID 33212167]; benzatropine [PMID 34122009]; benzo[a]pyrene [PMID 27901495]; benzo[a]pyrene diol epoxide I [PMID 19150397]; bisphenol A [PMID 31601247]; bisphenol F [PMID 28628672]; caffeine [PMID 35688186]; cannabidiol [PMID 34122009]; chloropicrin [PMID 26352163].
NXF1 is affected by cisplatin [PMID 19561079, 27594783]; copper(II) sulfate [PMID 19549813]; dexamethasone [PMID 28628672]; dicrotophos [PMID 28302478]; dimethylarsinous acid [PMID 23487506]; disulfiram [PMID 24690739]; fulvestrant [PMID 31601247]; indometacin [PMID 28628672]; ivermectin [PMID 32959892]; lead(0) [PMID 28903495]; leflunomide [PMID 28988120]; methyl methanesulfonate [PMID 23649840]; methylisothiazolinone [PMID 31629900]; methylmercury chloride [PMID 28001369]; ozone [PMID 32699268, 35430440]; paracetamol [PMID 21420995, 33387578]; potassium chromate [PMID 22079256]; ribonucleotide; thapsigargin [PMID 29453283]; trichostatin A [PMID 28542535]; urethane [PMID 28818685]; valproic acid [PMID 22083351, 25979313]; versicolorin A [PMID 32106047]; volatile organic compound [PMID 32699268]; vorinostat [PMID 22083351].
NXF1 is in a complex with RORA.